1,2-epoxy-3-(p-nitrophenoxy)propane
Rattus norvegicus, Comparative Toxicogenomics Database, MeSH C007606

Interactions in context:
- GSTT1 protein affects the metabolism of and results in decreased activity of 1,2-epoxy-3-(p-nitrophenoxy)propane (PMID 8951341)
- GSTT1 protein affects the metabolism of and results in decreased susceptibility to 1,2-epoxy-3-(p-nitrophenoxy)propane (PMID 7578934)
